Type: complex
Organism: Homo sapiens

Curated causal relations that act on it:
1. JUN (Transcription factor Jun) is a component of [this complex].
  Evidence (PMID 9312063; Homo sapiens): Our analysis of the regulation of dpc4 transcriptional activity by c-jun was consistent with the possibility that c-jun and dpc4 could interact and produce trans-activation of the 3tp-lux reporter.
2. SMAD4 (SMAD family member 4) is a component of [this complex].
  Evidence (PMID 9312063; Homo sapiens): Our analysis of the regulation of dpc4 transcriptional activity by c-jun was consistent with the possibility that c-jun and dpc4 could interact and produce trans-activation of the 3tp-lux reporter.

Regulated entity: SMAD4/JUN
Identifier: SIGNOR-C10
Members: JUN, SMAD4